Reaction: N-acetyl-L-2-amino-6-oxopimelase (MNXM12355) + L-glutamate (MNXM741173) = 2-oxoglutarate (MNXM1368744) + N-acetyl-(2S,6S)-2,6-diaminopimelate (MNXM164994)
Not balanced or not checked.
Compounds:
- N-acetyl-L-2-amino-6-oxopimelase (MNXM12355; seedM:cpd16133)
- L-glutamate (MNXM741173; chebi:29985), C5H8NO4, charge -1, SMILES [NH3+][C@@H](CCC(=O)[O-])C(=O)[O-]
- 2-oxoglutarate (MNXM1368744; chebi:16810), C5H4O5, charge -2, SMILES O=C([O-])CCC(=O)C(=O)[O-]
- N-acetyl-(2S,6S)-2,6-diaminopimelate (MNXM164994; chebi:58767), C9H15N2O5, charge -1, SMILES CC(=O)N[C@@H](CCC[C@H]([NH3+])C(=O)[O-])C(=O)[O-]

The same reaction in each source database:
- ModelSEED: L-Glutamate + N-acetyl-L-2-amino-6-oxopimelase = 2-Oxoglutarate + N-acetyl-LL-2,6-diaminopimelate

Names: rbs_475

Source identifiers: ModelSEED rxn11155
MetaNetX MNXR136517
